EC 3.4.23.51: HycI peptidase

Class: Hydrolases (EC 3.-.-.-) > Acting on peptide bonds (peptidases) (EC 3.4.-.-) > Aspartic endopeptidases (EC 3.4.23.-)
Reaction catalysed:
- This enzyme specifically removes a 32-amino acid peptide from the C-terminus of the precursor of the large subunit of E.coli hydrogenase 3 by cleavage at the C-terminal side of Arg-537
Comments:
- The reaction requires nickel to be bound to the precursor of the large subunit of hydrogenase 3.
- The endopeptidase uses the metal in the large subunit of [NiFe]-hydrogenases as a recognition motif.
- Belongs to peptidase family A31.

Swiss-Prot proteins (2 in 2 organisms):
- Escherichia coli (strain K12): hycI (P0AEV9)
- Escherichia coli O157:H7: hycI (P0AEW0)
